MLO1 (SGD:S000004865)
GO-CAM causal activity model. Organism: Saccharomyces cerevisiae S288C.

Annotated activities:
- MLO1 has no recorded molecular function [GO_REF:0000015]
- MLO1 has no recorded biological process [GO_REF:0000015]
Other statements:
- MLO1 (located in mitochondrion) [PMID 14562095]